SynGO synapse annotation of Rapgef4
GO-CAM causal activity model. Organism: Rattus norvegicus.
Rationale: Fig.1: "Epac2 participates in postsynaptic protein complexes" - "Proteomic studies detected Epac2 in forebrain postsynaptic densities8,9. To investigate its synaptic localization we immunostained cultured cortical neurons with an antibody that detects a single protein band of ~110 kDa in rat cerebral cortex (Fig. 1c). In pyramidal neurons (div 28) we detected Epac2 in punctate structures along dendrites (Fig. 1d), and in the soma, suggesting a functional role in dendrites. Epac2 colocalized with the synaptic markers bassoon, GluR2/3, PSD-95, and NR1, indicating enrichment in excitatory synapses (Fig. 1d-e). Colocalization of Epac2, PSD-95, NR1, and GluR2/3 signals in dendrites is quantified in Supplementary Fig. 1a-b. Together with Supplementary Fig. 2a-e, these data show that a significant amount of Epac2 is present in synapses and spines, in addition to other subcellular compartments. Small puncta of Epac2 signal were also detected in axons and colocalized with tau (Supplementary Fig. 2g). Epac2 may thus participate in protein complexes with postsynaptic proteins. Epac2 coimmunoprecipitated with the postsynaptic density (PSD) scaffolding protein PSD-95 from rat forebrain homogenates (Supplementary Fig. 1d), indicating that they participate in the same postsynaptic protein complexes.". Experimental description: - "Dissociated cultures of primary cortical neurons were prepared from E18 Sprague-Dawley rat embryos and cultured as described1." - "Coimmunoprecipitation from cortical pyramidal neurons were carried out essentially as described above..."
Gene products: Rapgef4

Annotated activities:
1. activity of Rapgef4 [cell-based assay, confocal microscopy, direct assay, immunodetection assay: PMID 19734897]
   occurs in: postsynaptic density (part of glutamatergic synapse (part of cerebral cortex)) [PMID 19734897]